Tobacco Smoke Pollution (part 6 of 9)
Homo sapiens, Comparative Toxicogenomics Database, MeSH D014028

- sulforaphane metabolite inhibits the reaction [[Tobacco Smoke Pollution co-treated with Particulate Matter] results in increased expression of and results in increased secretion of CXCL8 protein] (PMID 32387680)
- sulforaphane metabolite inhibits the reaction [[Tobacco Smoke Pollution co-treated with Particulate Matter] results in increased expression of CXCL8 mRNA] (PMID 32387680)
- TNFRSF1A protein inhibits the reaction [MIR218-2 mRNA inhibits the reaction [Tobacco Smoke Pollution results in increased expression of CXCL8 mRNA]] (PMID 28864214)
- TNFRSF1A protein inhibits the reaction [MIR218-2 mRNA inhibits the reaction [Tobacco Smoke Pollution results in increased secretion of CXCL8 protein]] (PMID 28864214)
- TNFRSF1A protein promotes the reaction [Tobacco Smoke Pollution results in increased expression of CXCL8 mRNA] (PMID 28864214)
- TNFRSF1A protein promotes the reaction [Tobacco Smoke Pollution results in increased secretion of CXCL8 protein] (PMID 28864214)
- [Tobacco Smoke Pollution co-treated with Particulate Matter] results in increased expression of and results in increased secretion of CXCL8 protein (PMID 32387680)
- [Tobacco Smoke Pollution co-treated with Particulate Matter] results in increased expression of CXCL8 mRNA (PMID 32387680)
- Tobacco Smoke Pollution promotes the reaction [IL1B results in increased secretion of CXCL8 protein] (PMID 24076166)
- Tobacco Smoke Pollution results in increased expression of and results in increased secretion of CXCL8 protein (PMID 32387680)
- U 0126 inhibits the reaction [Tobacco Smoke Pollution analog results in increased secretion of CXCL8 protein] (PMID 22363678)
- U 0126 inhibits the reaction [Tobacco Smoke Pollution results in increased secretion of CXCL8 protein] (PMID 22048642)
- FOXO3 protein promotes the reaction [Tobacco Smoke Pollution results in increased expression of CYBA mRNA] (PMID 33146789)
- 3'-methoxy-4'-nitroflavone inhibits the reaction [Tobacco Smoke Pollution results in increased expression of CYP1A1 mRNA] (PMID 17070097)
- 3'-methoxy-4'-nitroflavone inhibits the reaction [Tobacco Smoke Pollution results in increased expression of CYP1A1 protein] (PMID 17070097)
- CYP1A1 gene SNP affects the susceptibility to Tobacco Smoke Pollution (PMID 27592400)
- Hyaluronic Acid inhibits the reaction [Tobacco Smoke Pollution results in increased expression of CYP1A1 mRNA] (PMID 30856093)
- sacran inhibits the reaction [Tobacco Smoke Pollution results in increased expression of CYP1A1 mRNA] (PMID 30856093)
- 3',4'-dimethoxyflavone affects the reaction [Tobacco Smoke Pollution analog results in increased expression of CYP1A2 mRNA] (PMID 28357125)
- CYP1A2 protein affects the susceptibility to Tobacco Smoke Pollution (PMID 18499698)
- MECP2 protein inhibits the reaction [Tobacco Smoke Pollution results in decreased methylation of CYP1B1 promoter] (PMID 32147640)
- MECP2 protein inhibits the reaction [Tobacco Smoke Pollution results in increased expression of CYP1B1 mRNA] (PMID 32147640)
- MECP2 protein inhibits the reaction [Tobacco Smoke Pollution results in increased expression of CYP1B1 protein] (PMID 32147640)
- 1,3-dihydroxy-4,4,5,5-tetramethyl-2-(4-carboxyphenyl)tetrahydroimidazole inhibits the reaction [Tobacco Smoke Pollution analog results in increased expression of DDIT3 mRNA] (PMID 21703327)
- Acetylcysteine inhibits the reaction [Tobacco Smoke Pollution analog results in increased expression of DDIT3 protein] (PMID 25568320)
- DDIT3 mutant form inhibits the reaction [Tobacco Smoke Pollution analog results in increased expression of NFE2L2 protein] (PMID 25568320)
- DDIT3 mutant form inhibits the reaction [Tobacco Smoke Pollution analog results in increased phosphorylation of EIF2S1 protein] (PMID 25568320)
- EIF2AK3 mutant form inhibits the reaction [Tobacco Smoke Pollution analog results in increased expression of DDIT3 mRNA] (PMID 21703327)
- EIF2S1 mutant form inhibits the reaction [Tobacco Smoke Pollution analog results in increased expression of DDIT3 mRNA] (PMID 21703327)
- manganese tetrakis-(N-methyl-2 pyridyl) porphyrin inhibits the reaction [Tobacco Smoke Pollution analog results in increased expression of DDIT3 mRNA] (PMID 21703327)
- NFE2L2 protein inhibits the reaction [Tobacco Smoke Pollution analog results in increased expression of DDIT3 protein] (PMID 25568320)
- trimethyloxamine inhibits the reaction [Tobacco Smoke Pollution analog results in increased expression of DDIT3 protein] (PMID 25568320)
- Uric Acid inhibits the reaction [Tobacco Smoke Pollution analog results in increased expression of DDIT3 mRNA] (PMID 21703327)
- Ceftaroline inhibits the reaction [[Tetradecanoylphorbol Acetate co-treated with Tobacco Smoke Pollution] results in decreased secretion of DEFB4A protein] (PMID 28720485)
- Ceftaroline inhibits the reaction [Tobacco Smoke Pollution inhibits the reaction [IL1B protein results in increased expression of DEFB4A mRNA]] (PMID 27397760)
- Ceftaroline inhibits the reaction [Tobacco Smoke Pollution results in decreased expression of and results in decreased secretion of DEFB4A protein] (PMID 27397760)
- Ceftaroline inhibits the reaction [Tobacco Smoke Pollution results in decreased secretion of DEFB4A protein] (PMID 28720485)
- [Tetradecanoylphorbol Acetate co-treated with Tobacco Smoke Pollution] results in decreased secretion of DEFB4A protein (PMID 28720485)
- Tobacco Smoke Pollution analog inhibits the reaction [IL1B protein results in increased expression of DEFB4A mRNA] (PMID 22438960)
- Tobacco Smoke Pollution inhibits the reaction [IL1B protein results in increased expression of DEFB4A mRNA] (PMID 27397760)
- Tobacco Smoke Pollution results in decreased expression of and results in decreased secretion of DEFB4A protein (PMID 27397760)
- [Tobacco Smoke Pollution results in increased abundance of Cotinine] which affects the methylation of DLGAP2 gene (PMID 34009014)
- DRD1 gene SNP affects the susceptibility to Tobacco Smoke Pollution (PMID 25281486)
- fisetin inhibits the reaction [Tobacco Smoke Pollution results in increased expression of EGFR protein modified form] (PMID 31606474)
- Gefitinib inhibits the reaction [Tobacco Smoke Pollution results in increased phosphorylation of EGFR protein] (PMID 21544845)
- SB 3CT compound inhibits the reaction [Tobacco Smoke Pollution results in increased expression of EGFR protein modified form] (PMID 31606474)
- Tobacco Smoke Pollution results in increased phosphorylation of and results in increased activity of EGFR protein (PMID 22457794)
- EGR affects the reaction [Tobacco Smoke Pollution results in decreased expression of TGFBR2 mRNA] (PMID 20621662)
- EGR affects the reaction [Tobacco Smoke Pollution results in decreased expression of TGFBR2 protein] (PMID 20621662)
- Acetylcysteine inhibits the reaction [Tobacco Smoke Pollution analog results in increased phosphorylation of EIF2S1 protein] (PMID 25568320)
- [XBP1 mutant form co-treated with benzyloxycarbonylleucyl-leucyl-leucine aldehyde] inhibits the reaction [Tobacco Smoke Pollution analog results in increased phosphorylation of EIF2S1 protein] (PMID 25568320)
- ERCC1 gene SNP affects the susceptibility to Tobacco Smoke Pollution (PMID 30453383)
- andrographolide inhibits the reaction [Tobacco Smoke Pollution results in increased expression of EZH2 protein] (PMID 31128153)
- IL6 protein promotes the reaction [andrographolide inhibits the reaction [Tobacco Smoke Pollution results in increased expression of EZH2 protein]] (PMID 31128153)
- [Tobacco Smoke Pollution results in increased abundance of Cotinine] which affects the methylation of FHIT gene (PMID 34009014)
- FOXO1 protein promotes the reaction [Tobacco Smoke Pollution results in increased expression of SLC35D2 mRNA] (PMID 33146789)
- FOXO1 protein promotes the reaction [Tobacco Smoke Pollution results in increased lipidation of MAP1LC3B protein] (PMID 33146789)
- FOXO3 protein inhibits the reaction [Tobacco Smoke Pollution results in increased expression of FOXO1 mRNA] (PMID 33146789)
- FOXO3 protein inhibits the reaction [Tobacco Smoke Pollution results in increased expression of FOXO1 protein] (PMID 33146789)
- Tobacco Smoke Pollution promotes the reaction [FOXO1 protein binds to MAP1LC3B promoter] (PMID 33146789)
- FOXO3 protein inhibits the reaction [Tobacco Smoke Pollution results in increased expression of IL6 mRNA] (PMID 33146789)
- FOXO3 protein inhibits the reaction [Tobacco Smoke Pollution results in increased expression of IL6 protein] (PMID 33146789)
- FOXO3 protein inhibits the reaction [Tobacco Smoke Pollution results in increased expression of SLC35D2 mRNA] (PMID 33146789)
- FOXO3 protein inhibits the reaction [Tobacco Smoke Pollution results in increased lipidation of MAP1LC3B protein] (PMID 33146789)
- FOXO3 protein promotes the reaction [Tobacco Smoke Pollution results in increased expression of GPX1 mRNA] (PMID 33146789)
- FOXO3 protein promotes the reaction [Tobacco Smoke Pollution results in increased expression of NFE2L2 mRNA] (PMID 33146789)
- FOXO3 protein promotes the reaction [Tobacco Smoke Pollution results in increased expression of SOD2 mRNA] (PMID 33146789)
- 5-iodo-3-((3,5-dibromo-4-hydroxyphenyl)methylene)-2-indolinone inhibits the reaction [Tobacco Smoke Pollution results in increased expression of GATA2 mRNA] (PMID 18450646)
- 5-iodo-3-((3,5-dibromo-4-hydroxyphenyl)methylene)-2-indolinone inhibits the reaction [Tobacco Smoke Pollution results in increased expression of GATA2 protein] (PMID 18450646)
- Bungarotoxins inhibits the reaction [Tobacco Smoke Pollution results in increased expression of GATA2 mRNA] (PMID 18450646)
- Bungarotoxins inhibits the reaction [Tobacco Smoke Pollution results in increased expression of GATA2 protein] (PMID 18450646)
- manumycin inhibits the reaction [Tobacco Smoke Pollution results in increased expression of GATA2 mRNA] (PMID 18450646)
- manumycin inhibits the reaction [Tobacco Smoke Pollution results in increased expression of GATA2 protein] (PMID 18450646)
- U 0126 inhibits the reaction [Tobacco Smoke Pollution results in increased expression of GATA2 mRNA] (PMID 18450646)
- U 0126 inhibits the reaction [Tobacco Smoke Pollution results in increased expression of GATA2 protein] (PMID 18450646)
- fisetin inhibits the reaction [Tobacco Smoke Pollution results in increased expression of GSK3B protein modified form] (PMID 31606474)
- SB 3CT compound inhibits the reaction [Tobacco Smoke Pollution results in increased expression of GSK3B protein modified form] (PMID 31606474)
- Tobacco Smoke Pollution results in increased phosphorylation of and results in decreased activity of GSK3B protein (PMID 19429245)
- GSTO1 gene SNP affects the susceptibility to Tobacco Smoke Pollution (PMID 23937118)
- GSTO2 gene SNP affects the susceptibility to Tobacco Smoke Pollution (PMID 23937118)
- 2-(2-amino-3-methoxyphenyl)-4H-1-benzopyran-4-one inhibits the reaction [Tobacco Smoke Pollution results in increased expression of HIF1A protein] (PMID 21544845)
- 2-(4-morpholinyl)-8-phenyl-4H-1-benzopyran-4-one inhibits the reaction [Tobacco Smoke Pollution results in increased expression of HIF1A protein] (PMID 21544845)
- Gefitinib inhibits the reaction [Tobacco Smoke Pollution results in increased expression of HIF1A protein] (PMID 21544845)
- HIF1A protein promotes the reaction [Tobacco Smoke Pollution results in decreased expression of PTEN mRNA] (PMID 29501572)
- HIF1A protein promotes the reaction [Tobacco Smoke Pollution results in increased expression of MIR21 mRNA] (PMID 29501572)
- HIF1A protein promotes the reaction [Tobacco Smoke Pollution results in increased expression of MUC5AC mRNA] (PMID 21544845)
- HIF1A protein promotes the reaction [Tobacco Smoke Pollution results in increased expression of MUC5AC protein] (PMID 21544845)
- MIR21 mRNA promotes the reaction [HIF1A protein promotes the reaction [Tobacco Smoke Pollution results in decreased expression of PTEN protein]] (PMID 29501572)
- Tobacco Smoke Pollution promotes the reaction [HIF1A protein binds to MIR21 promoter] (PMID 29501572)
- Acetylcysteine inhibits the reaction [Tobacco Smoke Pollution analog results in increased expression of HMOX1 protein] (PMID 26169828)
- (+)-JQ1 compound promotes the reaction [Tobacco Smoke Pollution analog results in increased expression of HMOX1 protein] (PMID 24733848)
- sulforaphane metabolite promotes the reaction [[Tobacco Smoke Pollution co-treated with Particulate Matter] results in increased expression of HMOX1 mRNA] (PMID 32387680)
- sulforaphane promotes the reaction [[Tobacco Smoke Pollution co-treated with Particulate Matter] results in increased expression of HMOX1 mRNA] (PMID 32387680)
- [Tobacco Smoke Pollution co-treated with Particulate Matter] results in increased expression of HMOX1 mRNA (PMID 32387680)
- andrographolide inhibits the reaction [Tobacco Smoke Pollution results in increased expression of HOTAIR mRNA] (PMID 31128153)
- IL6 protein promotes the reaction [andrographolide inhibits the reaction [Tobacco Smoke Pollution results in increased expression of HOTAIR mRNA]] (PMID 31128153)
- ICAM1 gene SNP affects the susceptibility to Tobacco Smoke Pollution (PMID 25003170)
- Tobacco Smoke Pollution inhibits the reaction [Lipopolysaccharides results in increased secretion of IL10 protein] (PMID 29673796)
- IL12A-AS1 gene SNP affects the susceptibility to Tobacco Smoke Pollution (PMID 29059373)
- IL17A protein promotes the reaction [Tobacco Smoke Pollution results in increased expression of IL1B mRNA] (PMID 29501574)
- IL17A protein promotes the reaction [Tobacco Smoke Pollution results in increased expression of IL6 protein] (PMID 29501574)
- IL17A protein promotes the reaction [Tobacco Smoke Pollution results in increased expression of RELA mRNA] (PMID 29501574)
- NLRP10 protein promotes the reaction [Tobacco Smoke Pollution results in increased expression of IL17A mRNA] (PMID 29501574)
- NLRP10 protein promotes the reaction [Tobacco Smoke Pollution results in increased expression of IL17A protein] (PMID 29501574)
- NLRP10 protein promotes the reaction [Tobacco Smoke Pollution results in increased expression of IL18 mRNA] (PMID 29501574)
- Theophylline inhibits the reaction [Tobacco Smoke Pollution inhibits the reaction [Dexamethasone inhibits the reaction [TNF protein results in increased secretion of IL18 protein]]] (PMID 18951874)
- Tobacco Smoke Pollution inhibits the reaction [Dexamethasone inhibits the reaction [TNF protein results in increased secretion of IL18 protein]] (PMID 18951874)
- Bee Venoms inhibits the reaction [[Lipopolysaccharides co-treated with Tobacco Smoke Pollution analog] results in increased expression of IL1B mRNA] (PMID 25561937)
- [Lipopolysaccharides co-treated with Tobacco Smoke Pollution analog] results in increased expression of IL1B mRNA (PMID 25561937)
- NLRP10 protein promotes the reaction [Tobacco Smoke Pollution results in increased expression of IL1B mRNA] (PMID 29501574)
- NLRP10 protein promotes the reaction [Tobacco Smoke Pollution results in increased expression of IL1B protein] (PMID 29501574)
- sulforaphane inhibits the reaction [[Tobacco Smoke Pollution co-treated with Particulate Matter] results in increased expression of IL1B mRNA] (PMID 32387680)
- sulforaphane metabolite inhibits the reaction [[Tobacco Smoke Pollution co-treated with Particulate Matter] results in increased expression of IL1B mRNA] (PMID 32387680)
- Tobacco Smoke Pollution analog inhibits the reaction [IL1B protein results in increased phosphorylation of NFKBIA protein] (PMID 22438960)
- [Tobacco Smoke Pollution co-treated with Particulate Matter] results in increased expression of IL1B mRNA (PMID 32387680)
- Tobacco Smoke Pollution promotes the reaction [Lipopolysaccharides results in increased secretion of IL33 protein] (PMID 29673796)
- IL4 gene SNP results in increased susceptibility to Tobacco Smoke Pollution (PMID 18410779)
- 3-(4-methylphenylsulfonyl)-2-propenenitrile inhibits the reaction [Tobacco Smoke Pollution results in increased expression of IL6 mRNA] (PMID 23824089)
- 3-(4-methylphenylsulfonyl)-2-propenenitrile inhibits the reaction [Tobacco Smoke Pollution results in increased secretion of IL6 protein] (PMID 23824089)
- Acetylcysteine inhibits the reaction [Tobacco Smoke Pollution results in increased expression of IL6 mRNA] (PMID 33146789)
- andrographolide inhibits the reaction [Tobacco Smoke Pollution results in increased secretion of IL6 protein] (PMID 31128153)
- Go 6976 inhibits the reaction [Tobacco Smoke Pollution analog results in increased expression of IL6 mRNA] (PMID 26763395)
- IL6 protein affects the reaction [Tobacco Smoke Pollution results in decreased expression of MIR200C mRNA] (PMID 23824089)
- IL6 protein inhibits the reaction [3-(4-methylphenylsulfonyl)-2-propenenitrile inhibits the reaction [Tobacco Smoke Pollution results in decreased expression of MIR200C mRNA]] (PMID 23824089)
- IL6 protein promotes the reaction [andrographolide inhibits the reaction [Tobacco Smoke Pollution results in increased expression of VIM protein]] (PMID 31128153)
- IL6 protein promotes the reaction [andrographolide inhibits the reaction [Tobacco Smoke Pollution results in increased phosphorylation of STAT3 protein]] (PMID 31128153)
- IL6 protein promotes the reaction [andrographolide inhibits the reaction [Tobacco Smoke Pollution results in increased secretion of IL6 protein]] (PMID 31128153)
- KLF5 protein inhibits the reaction [MIR145 mRNA inhibits the reaction [Tobacco Smoke Pollution results in increased expression of IL6 protein]] (PMID 30639269)
- MIR145 mRNA inhibits the reaction [Tobacco Smoke Pollution results in increased expression of IL6 protein] (PMID 30639269)
- MIR218-2 mRNA inhibits the reaction [Tobacco Smoke Pollution results in increased expression of IL6 mRNA] (PMID 28864214)
- MIR218-2 mRNA inhibits the reaction [Tobacco Smoke Pollution results in increased secretion of IL6 protein] (PMID 28864214)
- NLRP10 protein promotes the reaction [Tobacco Smoke Pollution results in increased expression of IL6 mRNA] (PMID 29501574)
- NLRP10 protein promotes the reaction [Tobacco Smoke Pollution results in increased expression of IL6 protein] (PMID 29501574)
- oxophenylarsine inhibits the reaction [Tobacco Smoke Pollution analog results in increased expression of IL6 mRNA] (PMID 26763395)
- Particulate Matter promotes the reaction [Tobacco Smoke Pollution results in increased expression of and results in increased secretion of IL6 protein] (PMID 32387680)
- Pertussis Toxin inhibits the reaction [Tobacco Smoke Pollution analog results in increased expression of IL6 mRNA] (PMID 26763395)
- PLD1 protein affects the reaction [Tobacco Smoke Pollution analog results in increased expression of IL6 mRNA] (PMID 26763395)
- SB 203580 inhibits the reaction [Tobacco Smoke Pollution analog results in increased expression of IL6 mRNA] (PMID 26763395)
- sulforaphane inhibits the reaction [[Tobacco Smoke Pollution co-treated with Particulate Matter] results in increased expression of and results in increased secretion of IL6 protein] (PMID 32387680)
- sulforaphane inhibits the reaction [[Tobacco Smoke Pollution co-treated with Particulate Matter] results in increased expression of IL6 mRNA] (PMID 32387680)
- sulforaphane metabolite inhibits the reaction [[Tobacco Smoke Pollution co-treated with Particulate Matter] results in increased expression of and results in increased secretion of IL6 protein] (PMID 32387680)
- sulforaphane metabolite inhibits the reaction [[Tobacco Smoke Pollution co-treated with Particulate Matter] results in increased expression of IL6 mRNA] (PMID 32387680)
- TNFRSF1A protein inhibits the reaction [MIR218-2 mRNA inhibits the reaction [Tobacco Smoke Pollution results in increased expression of IL6 mRNA]] (PMID 28864214)
- TNFRSF1A protein inhibits the reaction [MIR218-2 mRNA inhibits the reaction [Tobacco Smoke Pollution results in increased secretion of IL6 protein]] (PMID 28864214)
- TNFRSF1A protein promotes the reaction [Tobacco Smoke Pollution results in increased expression of IL6 mRNA] (PMID 28864214)
- TNFRSF1A protein promotes the reaction [Tobacco Smoke Pollution results in increased secretion of IL6 protein] (PMID 28864214)
- Tobacco Smoke Pollution affects the reaction [Lipopolysaccharides results in increased secretion of IL6 protein] (PMID 29673796)
- [Tobacco Smoke Pollution co-treated with Particulate Matter] results in increased expression of and results in increased secretion of IL6 protein (PMID 32387680)
- [Tobacco Smoke Pollution co-treated with Particulate Matter] results in increased expression of IL6 mRNA (PMID 32387680)
- Tobacco Smoke Pollution results in increased expression of and results in increased secretion of IL6 protein (PMID 32387680)
- KL protein results in decreased susceptibility to Tobacco Smoke Pollution (PMID 26100223)
- KLF5 protein inhibits the reaction [MIR145 mRNA inhibits the reaction [Tobacco Smoke Pollution results in increased expression of and affects the localization of RELA protein]] (PMID 30639269)
- KLF5 protein inhibits the reaction [MIR145 mRNA inhibits the reaction [Tobacco Smoke Pollution results in increased expression of MMP2 protein]] (PMID 30639269)
- KLF5 protein inhibits the reaction [MIR145 mRNA inhibits the reaction [Tobacco Smoke Pollution results in increased expression of MMP9 protein]] (PMID 30639269)
- KLF5 protein inhibits the reaction [MIR145 mRNA inhibits the reaction [Tobacco Smoke Pollution results in increased expression of NFKBIA protein modified form]] (PMID 30639269)
- KLF5 protein inhibits the reaction [MIR145 mRNA inhibits the reaction [Tobacco Smoke Pollution results in increased expression of RELA protein modified form]] (PMID 30639269)
- KLF5 protein inhibits the reaction [MIR145 mRNA inhibits the reaction [Tobacco Smoke Pollution results in increased expression of TNF protein]] (PMID 30639269)
- MIR145 mRNA inhibits the reaction [Tobacco Smoke Pollution results in increased expression of KLF5 mRNA] (PMID 30639269)
- MIR145 mRNA inhibits the reaction [Tobacco Smoke Pollution results in increased expression of KLF5 protein] (PMID 30639269)
- [Tobacco Smoke Pollution results in decreased expression of MIR145 mRNA] which results in increased expression of KLF5 mRNA (PMID 30639269)
- [Tobacco Smoke Pollution results in decreased expression of MIR145 mRNA] which results in increased expression of KLF5 protein (PMID 30639269)
- [Tobacco Smoke Pollution results in increased abundance of Cotinine] which affects the methylation of LINC00339 gene (PMID 34009014)
- [Polyribonucleotides results in decreased expression of MIR21 mRNA] inhibits the reaction [Tobacco Smoke Pollution results in increased expression of MAP1LC3B protein modified form] (PMID 34524572)
- 2-(2-amino-3-methoxyphenyl)-4H-1-benzopyran-4-one inhibits the reaction [Tobacco Smoke Pollution results in increased phosphorylation of MAPK1 protein] (PMID 21544845)
- fisetin inhibits the reaction [Tobacco Smoke Pollution results in increased phosphorylation of MAPK1 protein] (PMID 31606474)
- Gefitinib inhibits the reaction [Tobacco Smoke Pollution results in increased phosphorylation of MAPK1 protein] (PMID 21544845)
- Ketanserin inhibits the reaction [Tobacco Smoke Pollution results in increased phosphorylation of MAPK1 protein] (PMID 22048642)
- N(6)-benzoyl-cyclic AMP inhibits the reaction [Tobacco Smoke Pollution analog results in increased phosphorylation of MAPK1 protein] (PMID 22363678)
- [Polyribonucleotides results in decreased expression of MIR21 mRNA] inhibits the reaction [Tobacco Smoke Pollution results in increased phosphorylation of MAPK1 protein] (PMID 34524572)
- sulforaphane metabolite promotes the reaction [[Tobacco Smoke Pollution co-treated with Particulate Matter] results in increased phosphorylation of MAPK1 protein] (PMID 32387680)
- sulforaphane promotes the reaction [[Tobacco Smoke Pollution co-treated with Particulate Matter] results in increased phosphorylation of MAPK1 protein] (PMID 32387680)
- [Tobacco Smoke Pollution co-treated with Particulate Matter] results in increased phosphorylation of MAPK1 protein (PMID 32387680)
- Tobacco Smoke Pollution results in increased phosphorylation of and results in increased activity of MAPK1 protein (PMID 20118622, 22457794)
- 2-(2-amino-3-methoxyphenyl)-4H-1-benzopyran-4-one inhibits the reaction [Tobacco Smoke Pollution results in increased phosphorylation of MAPK3 protein] (PMID 21544845)
- fisetin inhibits the reaction [Tobacco Smoke Pollution results in increased phosphorylation of MAPK3 protein] (PMID 31606474)
- Gefitinib inhibits the reaction [Tobacco Smoke Pollution results in increased phosphorylation of MAPK3 protein] (PMID 21544845)
- Ketanserin inhibits the reaction [Tobacco Smoke Pollution results in increased phosphorylation of MAPK3 protein] (PMID 22048642)
- N(6)-benzoyl-cyclic AMP inhibits the reaction [Tobacco Smoke Pollution analog results in increased phosphorylation of MAPK3 protein] (PMID 22363678)
- [Polyribonucleotides results in decreased expression of MIR21 mRNA] inhibits the reaction [Tobacco Smoke Pollution results in increased phosphorylation of MAPK3 protein] (PMID 34524572)
- sulforaphane metabolite promotes the reaction [[Tobacco Smoke Pollution co-treated with Particulate Matter] results in increased phosphorylation of MAPK3 protein] (PMID 32387680)
- sulforaphane promotes the reaction [[Tobacco Smoke Pollution co-treated with Particulate Matter] results in increased phosphorylation of MAPK3 protein] (PMID 32387680)
- [Tobacco Smoke Pollution co-treated with Particulate Matter] results in increased phosphorylation of MAPK3 protein (PMID 32387680)
- Tobacco Smoke Pollution results in increased phosphorylation of and results in increased activity of MAPK3 protein (PMID 20118622, 22457794)
- sulforaphane metabolite promotes the reaction [[Tobacco Smoke Pollution co-treated with Particulate Matter] results in increased phosphorylation of MAPK8 protein] (PMID 32387680)
- sulforaphane promotes the reaction [[Tobacco Smoke Pollution co-treated with Particulate Matter] results in increased phosphorylation of MAPK8 protein] (PMID 32387680)
- [Tobacco Smoke Pollution co-treated with Particulate Matter] results in increased phosphorylation of MAPK8 protein (PMID 32387680)
- sulforaphane metabolite promotes the reaction [[Tobacco Smoke Pollution co-treated with Particulate Matter] results in increased phosphorylation of MAPK9 protein] (PMID 32387680)
- sulforaphane promotes the reaction [[Tobacco Smoke Pollution co-treated with Particulate Matter] results in increased phosphorylation of MAPK9 protein] (PMID 32387680)
- [Tobacco Smoke Pollution co-treated with Particulate Matter] results in increased phosphorylation of MAPK9 protein (PMID 32387680)
- MAPT protein affects the susceptibility to Tobacco Smoke Pollution (PMID 34009016)
- METTL3 protein affects the reaction [Tobacco Smoke Pollution results in increased expression of MIR93 mRNA] (PMID 33660100)
- Tobacco Smoke Pollution promotes the reaction [MIR93 mRNA alternative form binds to METTL3 protein] (PMID 33660100)
- MIR145 mRNA inhibits the reaction [Tobacco Smoke Pollution results in increased expression of and affects the localization of RELA protein] (PMID 30639269)
- MIR145 mRNA inhibits the reaction [Tobacco Smoke Pollution results in increased expression of MMP2 protein] (PMID 30639269)
- MIR145 mRNA inhibits the reaction [Tobacco Smoke Pollution results in increased expression of MMP9 protein] (PMID 30639269)
- MIR145 mRNA inhibits the reaction [Tobacco Smoke Pollution results in increased expression of NFKBIA protein modified form] (PMID 30639269)
- MIR145 mRNA inhibits the reaction [Tobacco Smoke Pollution results in increased expression of RELA protein modified form] (PMID 30639269)
- MIR145 mRNA inhibits the reaction [Tobacco Smoke Pollution results in increased expression of TNF protein] (PMID 30639269)
